EC 1.17.1.9: formate dehydrogenase (BRENDA) (part 2 of 8)
Reaction: formate + NAD+ = CO2 + NADH + H+

Ohyama, T.; Yamazaki, I. Formate dehydrogenase. Subunit and mechanism of inhibition by cyanide and azide (1975), J. Biochem., 77, 845-852.
Organisms: Pisum sativum
Substrates and products: formate + NAD+ -> CO2 + NADH + H+
Cofactors: NAD+ (enzyme binds one NAD+ molecule per subunit)
Inhibitors (-): CN-; N3-
KM: the enzyme has two sites with about equal catalytic activity. The Km-values for formate are different for the two catalytic sites: 1.67 mM and 6.25 mM; 1.67 mM for formate (and 6.25 mM at the second catalytic site); 6.25 mM for formate (and 1.67 mM at the second catalytic site)

Farinelli, M.P.; Fry, D.W.; Richardson, K.E. Isolation, purification, and partial characterization of formate dehydrogenase from soybean seed (1983), Plant Physiol., 73, 858-859.
Organisms: Glycine soja
Protein: var Beeson
Reaction and mechanism: formate + NAD+ = CO2 + NADH + H+ (ordered mechanism)
Substrates and products: formate + NAD+ -> CO2 + NADH + H+
Cofactors: NAD+
KM: 0.0057 mM for NAD+; 0.6 mM for formate
Specific activity: 1.395 µmol/min/mg
Subunits: dimer (2 * 47000, SDS-PAGE)
Molecular weight: 47000 Da (2 * 47000, SDS-PAGE)
pH optimum: 6
pH range: 5-6 (no activity at pH 5.0 or lower, pH 6.0: optimum)
Thermal stability: 50 °C (10 min, stable); 60 °C (10 min, 88% loss of activity)
Storage: 4°C, 50 mM phosphate buffer, pH 7.5, 1 mM EDTA, 2 mM 2-mercaptoethanol, 9 months, enzyme retains 90 to 98% of its activity

Ohyama, T.; Yamazaki, I. Purification and some properties of formate dehydrogenase (1974), J. Biochem., 75, 1257-1263.
Organisms: Pisum sativum
Substrates and products: formate + NAD+ -> CO2 + NADH + H+
Cofactors: NAD+
Inhibitors (-): Dithionitrobenzoate; iodoacetamide (weak); iodoacetic acid (weak); NEM; PCMB
Specific activity: 3.68 µmol/min/mg
Source tissue: seed
Molecular weight: 70000 Da (gel filtration); 72000 Da (equilibrium sedimentation)
pH optimum: 5.7-6.5

Kanamori, T.; Suzuki, Y. Formate dehydrogenase from the pea seedling (1968), Enzymologia, 35, 185-197.
Organisms: Pisum sativum
Substrates and products: formate + NAD+ -> CO2 + NADH + H+
Cofactors: NAD+
Inhibitors (-): 1,10-phenanthroline; AgNO3 (1 mM; 80% inhibition); Cd2+ (1 mM CdSO4, 39% inhibition); CN-; Cu2+ (1 mM CuCl2, 81% inhibition); cycloserine (weak); Ferron; hydrazine; Isonicotinyl hydrazide (weak); N3-; Na2S; Na2SO3; NaHSO3; p-chloromercuriphenylsulfonic acid; phenylmercuric acetate; SCN-; Semicarbazide; Zincon; Zn2+ (1 mM 63% inhibition)
Source tissue: seed

Peacock, D.; Boulter, D. Kinetic studies of formate dehydrogenase (1970), Biochem. J., 120, 763-769.
Organisms: Vigna radiata var. radiata
Substrates and products: formate + NAD+ -> CO2 + NADH + H+
Cofactors: NAD+
Inhibitors (-): ADPribose; HCO3-; NADH; NO3-

Kato, N.; Kano, M.; Tani, Y.; Ogata, K. Purification and characterization of formate dehydrogenase in a methanol-utilizing yeast, Kloeckera sp. No. 2201 (1974), Agric. Biol. Chem., 38, 111-116.
Organisms: Kloeckera sp., Kloeckera sp. 2201
Protein: No. 2201 [Kloeckera sp., Kloeckera sp. 2201]
Natural substrates and products: formate + NAD+ -> CO2 + NADH + H+ (last step of methanol oxidation system) [Kloeckera sp., Kloeckera sp. 2201]
Substrates and products: formate + NAD+ -> CO2 + NADH + H+ [Kloeckera sp., Kloeckera sp. 2201]
Cofactors: NAD+ [Kloeckera sp.]
Inhibitors (-): CN- [Kloeckera sp.]; Cu2+ [Kloeckera sp.]; Hg2+ [Kloeckera sp.]; N3- [Kloeckera sp.]; Pb2+ [Kloeckera sp.]; PCMB [Kloeckera sp.]
KM: 0.1 mM for NAD+ [Kloeckera sp.]; 22 mM for formate [Kloeckera sp.]
Specific activity: 0.143 µmol/min/mg [Kloeckera sp.]
pH optimum: 8 [Kloeckera sp.]
pH range: 5-10 (pH 5.0: about 50% of maximal activity, pH 10.0: about 65% of maximal activity) [Kloeckera sp.]
Temperature optimum: 50 °C [Kloeckera sp.]
Temperature range: 30-60 °C (30°C: about 40% of maximal activity, 60°C: about 80% of maximal activity) [Kloeckera sp.]
Thermal stability: 50 °C (10 min, stable) [Kloeckera sp.]; 58 °C (10 min, 60% loss of activity) [Kloeckera sp.]

Tishkov, V.I.; Matorin, A.D.; Rojkova, A.M.; Fedorchuk, V.V.; Savitsky, P.A.; Dementieva, L.A.; Lamzin, V.S.; Mezentzev, A.V.; Popov, V.O. Site-directed mutagenesis of the formate dehydrogenase active center: role of the His332-Gln313 pair in enzyme catalysis (1996), FEBS Lett., 390, 104-108.
Organisms: Pseudomonas sp.
Substrates and products: formate + NAD+ -> CO2 + NADH + H+
Cofactors: NAD+
Inhibitors (-): N3-
KM: 0.07 mM for NAD+ (wild-type enzyme and mutant enzyme Q313E); 4 mM for formate (mutant enzyme Q313E); 7 mM for formate (wild-type enzyme)
Variants: H332F (complete loss of activity. The mutant is still able to bind coenzyme, but not substrate or analogues); Q313E (mutation shifts the pK of the group controlling formate binding from less than 5.5 in wild-type enzyme to 7.6)

Labrou, N.E.; Rigden, D.J.; Clonis, Y.D. Characterization of the NAD+ binding site of Candida boidinii formate dehydrogenase by affinity labelling and site-directed mutagenesis (2000), Eur. J. Biochem., 267, 6657-6664.
Organisms: [Candida] boidinii
Substrates and products: formate + NAD+ -> CO2 + NADH + H+
Cofactors: NAD+
Inhibitors (-): oxidized ADP (inactivates by specific reaction at the nucleotide binding site, with negative cooperativity between subunits accounting for appearance of two phases of inactivation, protection by NAD+, NADH and ADP)
Variants: K360A (unchanged turnover number and Km-values for formate, but shows reduced affinity for NAD+)

Duarte, R.O.; Reis, A.R.; Girio, F.; Moura, I.; Moura, J.J.G.; Collaco, T.A. The formate dehydrogenase isolated from the aerobe Methylobacterium sp. RXM is a molybdenum-containing protein (1997), Biochem. Biophys. Res. Commun., 230, 30-34.
Organisms: Methylobacterium sp., Methylobacterium sp. RXM
Protein: RXM [Methylobacterium sp., Methylobacterium sp. RXM]
Substrates and products: formate + NAD+ -> CO2 + NADH + H+ [Methylobacterium sp., Methylobacterium sp. RXM]
Cofactors: NAD+ [Methylobacterium sp.]
Metals and ions: Fe (two distinct [Fe-S] centres) [Methylobacterium sp.]
Inhibitors (-): Cu2+ [Methylobacterium sp.]; imidazole [Methylobacterium sp.]; N3- (0.1 mM) [Methylobacterium sp.]; PCMB [Methylobacterium sp.]; Zn2+ [Methylobacterium sp.]
KM: 4.7 mM for formate [Methylobacterium sp.]
Specific activity: 1.8 µmol/min/mg [Methylobacterium sp.]
Subunits: tetramer (4 * 75000, SDS-PAGE) [Methylobacterium sp.]
Molecular weight: 75000 Da (4 * 75000, SDS-PAGE) [Methylobacterium sp.]
pH optimum: 7.5 [Methylobacterium sp.]
pH stability: 6.5-10 (10 min, stable) [Methylobacterium sp.]
Thermal stability: 35 °C (10 min, stable) [Methylobacterium sp.]; 65 °C (10 min, complete inactivation) [Methylobacterium sp.]
Oxidation stability: unstable under oxygen [Methylobacterium sp.]
Purification: partial [Methylobacterium sp.]

Tishkov, V.I.; Galkin, A.G.; Marchenko, G.N.; Egorova, O.A.; Sheluho, D.V.; Kulakova, L.B.; Dementieva, L.A.; Egorov, A.M. Catalytic properties and stability of a Pseudomonas sp.101 formate dehydrogenase mutants containing Cys-255-Ser and Cys-255-Met replacements (1993), Biochem. Biophys. Res. Commun., 192, 976-981.
Organisms: Pseudomonas sp.
Substrates and products: formate + NAD+ -> CO2 + NADH + H+
Cofactors: NAD+
KM: 0.1 mM for NAD+ (wild-type enzyme); 0.3 mM for NAD+ (mutant enzyme C255S); 0.6 mM for NAD+ (mutant enzyme C255M); 7.5 mM for formate (wild-type enzyme and mutant enzyme C255S); 20 mM for formate (mutant enzyme C255M)
Variants: C255M (high resistance to inactivation by Hg2+, increase of enzyme stability at 25°C, decrease of thermostability above 45°C. Native enzyme preserves more than 80% of initial activity after 2 h in 7 M urea. The mutant enzyme is completely inactive); C255S (high resistance to inactivation by Hg2+, increase of enzyme stability at 25°C, decrease of thermostability above 45°C. Native enzyme preserves more than 80% of initial activity after 2 h in 7 M urea. The mutant enzyme is completely inactive)
Cloning: wild-type enzyme and mutant enzymes C255S and C255M, expression in Escherichia coli

Gul-Karaguler, N.; Sessions, R.B.; Clarke, A.R.; Holbrook, J.J. A single mutation in the NAD-specific formate dehydrogenase from Candida methylica allows the enzyme to use NADP (2001), Biotechnol. Lett., 23, 283-287.
Organisms: [Candida] methylica
Natural substrates and products: formate + NAD+ -> CO2 + NADH + H+
Substrates and products: formate + NADP+ -> CO2 + NADPH (no reaction is catalyzed with wild-type enzyme, activity is detected with mutant enzyme D195S. The ratio of the catalytic efficiencies for NAD+ versus NADP+ for the mutant protein is 40:1 in favor of NAD+)
Cofactors: NAD+; NADP+ (no reaction is catalyzed with wild-type enzyme, activity is detected with mutant enzyme D195S. The ratio of the catalytic efficiencies for NAD+ versus NADP+ for the mutant protein is 40:1 in favor of NAD+)
KM: 4.7 mM for NAD+ (mutant enzyme D195S); 4.7 mM for NAD+ (pH 8.0, 20°C, mutant enzyme D195S); 5.5 mM for NAD+ (wild-type enzyme); 5.5 mM for NAD+ (pH 8.0, 20°C, wild-type enzyme)
kcat: 1.4 s-1 for NAD+ (wild-type enzyme); 1.4 s-1 for NAD+ (pH 8.0, 20°C, wild-type enzyme); 1.6 s-1 for NAD+ (mutant enzyme S195S); 1.6 s-1 for NAD+ (pH 8.0, 20°C, mutant enzyme D195S)
Variants: D195S (mutant enzyme also can use NADP+ as coenzyme); D195S (mutant enzyme shows similar catalytic constant to wild-type in the reaction with NAD+. In contrast with wild-type, the reaction of NADP+ catalyzed by the mutant is clearly discernible)
Purification: mutant enzyme D195S
Names used: NAD-specific formate dehydrogenase

Friedebold, J.; Bowien, B. Physiological and biochemical characterization of the soluble formate dehydrogenase, a molybdoenzyme from Alcaligenes eutrophus (1993), J. Bacteriol., 175, 4719-4728.
Organisms: Cupriavidus necator
Substrates and products: formate + 2,6-dichloroindophenol -> CO2 + reduced 2,6-dichlorophenolindophenol (54% of the activity with NAD+); formate + benzyl viologen -> CO2 + reduced benzyl viologen (113% of the activity with NAD+); formate + ferricyanide -> CO2 + ferrocyanide (10% of the activity with NAD+); formate + methyl viologen -> CO2 + reduced methyl viologen (74% of the activity with NAD+); formate + methylene blue -> CO2 + reduced methylene blue (119% of the activity with NAD+); formate + NAD+ -> CO2 + NADH + H+; formate + nitrobluetetrazolium -> CO2 + reduced nitrobluetetrazolium (54% of the activity with NAD+)
Cofactors: FMN (0.9 mol of FMN per mol of enzyme); NAD+
Metals and ions: Molybdenum (0.64 gatom per mol of enzyme. The enzyme contains molybdopterin guanine dinucleotide)
Inhibitors (-): CN-; Hg2+; N3-; NO3- (10 mM KNO3, 38% inhibition)
KM: 0.09 mM for NAD+; 3.3 mM for formate
Subunits: tetramer (alpha,beta,gamma,delta, 1 * 110000 + 1 * 57000 + 1 * 19400 + 1 * 11600, SDS-PAGE)
Molecular weight: 11600 Da (alpha,beta,gamma,delta, 1 * 110000 + 1 * 57000 + 1 * 19400 + 1 * 11600, SDS-PAGE); 19400 Da (alpha,beta,gamma,delta, 1 * 110000 + 1 * 57000 + 1 * 19400 + 1 * 11600, SDS-PAGE); 57000 Da (alpha,beta,gamma,delta, 1 * 110000 + 1 * 57000 + 1 * 19400 + 1 * 11600, SDS-PAGE); 110000 Da (alpha,beta,gamma,delta, 1 * 110000 + 1 * 57000 + 1 * 19400 + 1 * 11600, SDS-PAGE); 197000 Da (non-denaturing gradient PAGE)
pH optimum: 7.7 (phosphate buffer); 7.9 (Tris-HCl buffer)
pH range: 5-10 (completely inactive below pH 5.5 and above pH 10.0)
pH stability: 7.5 (optimal stability in presence of 10 mM KNO3); 8 (rapid decrease of stability above)
Thermal stability: 45 °C (rapid inactivation above)
Stability: N3- and NO3- stabilize
Storage: -20°C, stable for several weeks

Serov, A.E.; Popova, A.S.; Fedorchuk, V.V.; Tishkov, V.I. Engineering of coenzyme specificity of formate dehydrogenase from Saccharomyces cerevisiae (2002), Biochem. J., 367, 841-847.
Organisms: Saccharomyces cerevisiae
Protein: FDH1 (Q08911)
Substrates and products: formate + NAD+ -> CO2 + NADH + H+ (wild-type enzyme shows no activity with NADP+, mutant enzyme D196A/Y197R shows higher activity with NADP+ than with NAD+); formate + NADP+ -> CO2 + NADPH (wild-type enzyme shows no activity, mutant enzyme D196A/Y197R shows higher activity with NADP+ than with NAD+)
Cofactors: NAD+ (wild-type enzyme shows no activity with NADP+, mutant enzyme D196A/Y197R shows higher activity with NADP+ than with NAD+); NADP+ (wild-type enzyme shows no activity with NADP+, mutant enzyme D196A/Y197R shows higher activity with NADP+ than with NAD+)
Inhibitors (-): azide
KM: 0.0365 mM for NAD+ (pH 7.0, 30°C, wild-type enzyme); 0.13 mM for NADP+ (pH 7.0, 30°C, mutant enzyme D196A/Y197R, with 0.25 M formate); 0.16 mM for NADP+ (pH 7.0, 30°C, mutant enzyme D196A/Y197R, with 0.5 M formate); 5.5 mM for formate (pH 7.0, 30°C, wild-type enzyme); 7.6 mM for NAD+ (pH 7.0, 30°C, mutant enzyme D196A/Y197R, with 0.25 M formate); 8.4 mM for NAD+ (pH 7.0, 30°C, mutant enzyme D196A/Y197R, with 0.5 M formate); 1000 mM for formate (pH 7.0, 30°C, mutant enzyme D196A/Y197R, reaction with NADP+)
kcat: 0.095 s-1 for NAD+ (pH 7.0, 30°C, mutant enzyme D196A/Y197R); 0.12 s-1 for NAD+ (pH 7.0, 30°C, mutant enzyme D196A/Y197R, with 0.5 M formate); 4.5 s-1 for NADP+ (pH 7.0, 30°C, mutant enzyme D196A/Y197R); 6.5 s-1 for NAD+ (pH 7.0, 30°C, wild-type enzyme)
Variants: D196A/Y197R (coenzyme preference is shifted from NAD+ to NADP+, decreased thermal stability at 42°C)
Thermal stability: 42 °C (wild-type enzyme loses 50% of its activity after 3.5 min, mutant enzyme D196A/Y197R loses 50% of its activity after 1.5 min)
Names used: SceFDH

Fedorchuk, V.V.; Galkin, A.G.; Yasny, I.E.; Kulakova, L.B.; Rojkova, A.M.; Filippova, A.A.; Tishkov, V.I. Effect of interactions between amino acid residues 43 and 61 on thermal stability of bacterial formate dehydrogenases (2002), Biochemistry, 67, 1145-1151.
Organisms: Mycolicibacterium vaccae, Mycolicibacterium vaccae N10, Pseudomonas sp.
Protein: N10 [Mycolicibacterium vaccae, Mycolicibacterium vaccae N10]
Substrates and products: formate + NAD+ -> CO2 + NADH + H+ [Pseudomonas sp., Mycolicibacterium vaccae, Mycolicibacterium vaccae N10]
Cofactors: NAD+ [Pseudomonas sp., Mycolicibacterium vaccae]
Variants: E61K (rate constant of thermal inactivation at 54°C, 60°C, 62°C and 65°C is decreased compared to wild-type enzyme) [Mycolicibacterium vaccae]; E61P (rate constant of thermal inactivation at 54°C, 60°C, 62°C and 65°C is decreased compared to wild-type enzyme) [Mycolicibacterium vaccae]; E61Q (rate constant of thermal inactivation at 54°C, 60°C, 62°C and 65°C is decreased compared to wild-type enzyme) [Mycolicibacterium vaccae]; K61R (rate constant of thermal inactivation at 54°C and at 60°C is slightly decreased, at 62°C, and 65°C the constant is increased compared to wild-type enzyme) [Pseudomonas sp.]
Thermal stability: 54 °C (rate constant of thermal inactivation is 0.00000504 per sec for wild-type enzyme and 0.00000463 per sec for mutant enzyme K61R) [Pseudomonas sp.]; 54 °C (rate constant of thermal inactivation is 0.0000104 per sec for wild-type enzyme, 0.0000093 per sec for mutant enzyme E61Q, 0.00000754 per sec for mutant enzyme E61P and 0.00000766 per sec for mutant enzyme E61K) [Mycolicibacterium vaccae]; 60 °C (rate constant of thermal inactivation is 0.0000755 per sec for wild-type enzyme and 0.000071 per sec for mutant enzyme K61R) [Pseudomonas sp.]; 60 °C (rate constant of thermal inactivation is per 0.000336 sec for wild-type enzyme, 0.000174 per sec for mutant enzyme E61Q, 0.000115 per sec for mutant enzyme E61P and 0.000117 per sec for mutant enzyme E61K) [Mycolicibacterium vaccae]; 62 °C (rate constant of thermal inactivation is 0.000155 per sec for wild-type enzyme and 0.000212 per sec for mutant enzyme K61R) [Pseudomonas sp.]; 62 °C (rate constant of thermal inactivation is per 0.000924 sec for wild-type enzyme, 0.000590 per sec for mutant enzyme E61Q, 0.000335 per sec for mutant enzyme E61P and 0.0004 per sec for mutant enzyme E61K) [Mycolicibacterium vaccae]; 63 °C (rate constant of thermal inactivation is 0.000320 per sec for wild-type enzyme and 0.00000463 per sec for mutant enzyme K61R) [Pseudomonas sp.]; 65 °C (rate constant of thermal inactivation is 0.000774 per sec for wild-type enzyme and 0.000813 per sec for mutant enzyme K61R) [Pseudomonas sp.]; 65 °C (rate constant of thermal inactivation is per 0.002860 sec for wild-type enzyme, 0.00224 per sec for mutant enzyme E61Q, 0.0012 per sec for mutant enzyme E61P and 0.00131 per sec for mutant enzyme E61K) [Mycolicibacterium vaccae]
Names used: MycFDH [Mycolicibacterium vaccae]; PseFDH [Pseudomonas sp.]

Shinoda, T.; Satoh, T.; Mineki, S.; Iida, M.; Taguchi, H. Cloning, nucleotide sequencing, and expression in Escherichia coli of the gene for formate dehydrogenase of Paracoccus sp. 12-A, a formate-assimilating bacterium (2002), Biosci. Biotechnol. Biochem., 66, 271-276.
Organisms: Paracoccus sp. 12-A
Substrates and products: formate + NAD+ -> CO2 + NADH + H+
Cofactors: NAD+
KM: 0.054 mM for NAD+ (pH 7.0, 30°C, recombinant enzyme); 5.6 mM for formate (pH 7.0, 30°C, recombinant enzyme)
Specific activity: 7.82 µmol/min/mg
Subunits: x * 43757, calculation from nucleotide sequence
Molecular weight: 43757 Da (x * 43757, calculation from nucleotide sequence)
pH optimum: 5.5-7
Temperature optimum: 55 °C
Thermal stability: 50 °C (1 h, stable); 55 °C (1 h, 75% loss of activity)
Cloning: highly expressed in Escherichia coli cells using an expression plasmid with the pUC ori and tac promoter
Purification: recombinant enzyme

Nanba, H.; Takaoka, Y.; Hasegawa, J. Purification and characterization of an alpha-haloketone-resistant formate dehydrogenase from Thiobacillus sp. strain KNK65MA, and cloning of the gene (2003), Biosci. Biotechnol. Biochem., 67, 2145-2153.
Organisms: Thiobacillus sp., Thiobacillus sp. KNK65MA
Substrates and products: formate + NAD+ -> CO2 + NADH + H+ [Thiobacillus sp., Thiobacillus sp. KNK65MA]; formate + NADP+ -> CO2 + NADPH (4% of the activity with NAD+) [Thiobacillus sp., Thiobacillus sp. KNK65MA]
Cofactors: NAD+ [Thiobacillus sp.]; NADP+ (4.2% of the activity with NAD+) [Thiobacillus sp.]
Inhibitors (-): 1-chloro-2-oxopropane (20 mM, pH 6.5, 30°C, 5 h, 76% loss of activity) [Thiobacillus sp.]; 2-chloro-1-(3-pyridyl)-ethanone (20 mM, pH 6.5, 30°C, 5 h, 10% loss of activity) [Thiobacillus sp.]; Cu2+ (0.2 mM, 13.6% inhibition) [Thiobacillus sp.]; Hg2+ (1 mM, complete inhibition) [Thiobacillus sp.]; no loss of activity after 5 h at pH 6.5, 30°C, after 5 h with 20 mM ethyl 4-chloro-3-oxobutanoate, 20 mM ethyl-4-bromo-3-oxobutanoate, 20 mM ethyl 2-chloro-3-oxobutanoate, or 20 mM 2,3'-dichloroacetophenone [Thiobacillus sp.]; NaN3 (1 mM, complete inhibition) [Thiobacillus sp.]; PCMB (0.2 mM, 10.7% inhibition) [Thiobacillus sp.]
KM: 0.048 mM for NAD+ (pH 7.0, 30°C) [Thiobacillus sp.]; 1.6 mM for formate (pH 7.0, 30°C) [Thiobacillus sp.]
Specific activity: 7.53 µmol/min/mg [Thiobacillus sp.]
Subunits: dimer [Thiobacillus sp.]
pH optimum: 5.6 [Thiobacillus sp.]
pH range: 5-10 (pH 5.0: about 80% of maximal activity, pH 10.0: about 65% of maximal activity) [Thiobacillus sp.]
Temperature optimum: 58 °C [Thiobacillus sp.]
Temperature range: 40-65 °C (40°C: about 40% of maximal activity, 65°C: about 30% of maximal activity) [Thiobacillus sp.]
pH stability: 4.5 (30°C, 22h, about 75% loss of activity) [Thiobacillus sp.]; 5 (30°C, 22h, about 20% loss of activity) [Thiobacillus sp.]; 6-8 (30°C, 22 h, stable) [Thiobacillus sp.]; 8.5 (30°C, 22h, about 25% loss of activity) [Thiobacillus sp.]; 9 (30°C, 22h, about 55% loss of activity) [Thiobacillus sp.]
Thermal stability: 50 °C (pH 7.0, 10 min, stable at or below) [Thiobacillus sp.]; 55 °C (pH 7.0, 10 min, about 55% loss of activity) [Thiobacillus sp.]; 60 °C (pH 7.0, 10 min, complete loss of activity) [Thiobacillus sp.]
Cloning: high expression in Escherichia coli [Thiobacillus sp.]
Names used: FDH [Thiobacillus sp.]

Nanba, H.; Takaoka, Y.; Hasegawa, J. Purification and characterization of formate dehydrogenase from Ancylobacter aquaticus strain KNK607M, and cloning of the gene (2003), Biosci. Biotechnol. Biochem., 67, 720-728.
Organisms: Ancylobacter aquaticus, Ancylobacter aquaticus KNK607M
Protein: fdh607M (Q845T0) [Ancylobacter aquaticus, Ancylobacter aquaticus KNK607M]
Substrates and products: formate + NAD+ -> CO2 + NADH + H+ [Ancylobacter aquaticus, Ancylobacter aquaticus KNK607M]; formate + NADP+ -> CO2 + NADPH (activity with NADP+ is 2.4% of the activity with NAD+) [Ancylobacter aquaticus, Ancylobacter aquaticus KNK607M]
Cofactors: NAD+ [Ancylobacter aquaticus]; NADP+ (activity is 2.4% of the activity with NAD+) [Ancylobacter aquaticus]
Inhibitors (-): Cu2+ (1 mM, 37% inhibition) [Ancylobacter aquaticus]; Hg2+ (1 mM, complete inhibition) [Ancylobacter aquaticus]; NaN3 (1 mM, complete inhibition) [Ancylobacter aquaticus]; NEM (1 mM, 25.3% inhibition) [Ancylobacter aquaticus]; PCMB (0.2 mM, complete inhibition) [Ancylobacter aquaticus]
KM: 0.057 mM for NAD+ (pH 7.0, 30°C) [Ancylobacter aquaticus]; 2.4 mM for formate (pH 7.0, 30°C) [Ancylobacter aquaticus]
Specific activity: 9.47 µmol/min/mg [Ancylobacter aquaticus]
Subunits: dimer (2 * 44000, SDS-PAGE) [Ancylobacter aquaticus]
Molecular weight: 44000 Da (2 * 44000, SDS-PAGE) [Ancylobacter aquaticus]; 100000 Da (gel filtration) [Ancylobacter aquaticus]
pH optimum: 6.3 [Ancylobacter aquaticus]
pH range: 5-10.5 (pH 5.0: about 60% of maximal activity, pH 5.3: about 80% of maximal activity, pH 9.6: about 80% of maximal activity, pH 10.5: about 65% of maximal activity) [Ancylobacter aquaticus]
Temperature optimum: 50 °C [Ancylobacter aquaticus]
Temperature range: 35-60 °C (35°C: about 50% of maximal activity, 60°C: about 45% of maximal activity) [Ancylobacter aquaticus]
pH stability: 5 (30°C, 20 h, about 50% of initial activity) [Ancylobacter aquaticus]; 7 (30°C, 20 h, most stable at) [Ancylobacter aquaticus]; 8 (30°C, 20 h, about 25% of initial activity) [Ancylobacter aquaticus]; 8.5 (30°C, 20 h, about 40% of initial activity) [Ancylobacter aquaticus]
Thermal stability: 50 °C (pH 7.0, 10 min, stable at or lower) [Ancylobacter aquaticus]
Cloning: high expression in Escherichia coli using the expression plasmid pFA002 [Ancylobacter aquaticus]
Names used: NAD-dependent formate dehydrogenase [Ancylobacter aquaticus]

Karagüler, N.G.; Sessions, R.B.; Moreton, K.M.; Clarke, A.R.; Holbrook, J.J. Estimating the energetic contribution of hydrogen bonding to the stability of Candida methylica formate dehydrogenase by using double mutant cycle (2004), Biotechnol. Lett., 26, 1137-1140.
Organisms: [Candida] methylica
Substrates and products: formate + NAD+ -> CO2 + NADH + H+
Cofactors: NAD+
KM: 3.1 mM for formate (20°C, pH 8, mutant enzyme T69V); 5.6 mM for formate (20°C, pH 8, wild-type enzyme); 5.8 mM for formate (20°C, pH 8, mutant enzyme T226V); 9.3 mM for formate (20°C, pH 8, mutant enzyme T69V/T226V)
kcat: 0.3 s-1 for formate (20°C, pH 8, mutant enzyme T69V); 0.3 s-1 for formate (20°C, pH 8, mutant enzyme T69V/T226V); 1.1 s-1 for formate (20°C, pH 8, mutant enzyme T226V); 1.2 s-1 for formate (20°C, pH 8, wild-type enzyme)
Variants: T169V (Km-value for formate is 55% of the wild-type value, turnover-number is 25% of the wild-type value); T169V/T226V (Km-value for formate is increased 1.7fold compared to the wild-type value, turnover number is 25% of the wild-type value); T226V (Km-value for formate is 104% of the wild-type value, turnover-number is 91% of the wild-type value)

Laukel, M.; Chistoserdova, L.; Lidstrom, M.E.; Vorholt, J.A. The tungsten-containing formate dehydrogenase from Methylobacterium extorquens AM1: purification and properties (2003), Eur. J. Biochem., 270, 325-333.
Organisms: Methylorubrum extorquens, Methylorubrum extorquens ATCC 14718 / DSM 1338 / JCM 2805 / NCIMB 9133 / AM1
Substrates and products: formate + 2,6-dichlorophenolindophenol -> CO2 + reduced 2,6-dichlorophenolindophenol [Methylorubrum extorquens, Methylorubrum extorquens ATCC 14718 / DSM 1338 / JCM 2805 / NCIMB 9133 / AM1]; formate + benzyl viologen -> CO2 + reduced benzyl viologen [Methylorubrum extorquens, Methylorubrum extorquens ATCC 14718 / DSM 1338 / JCM 2805 / NCIMB 9133 / AM1]; formate + NAD+ -> CO2 + NADH + H+ [Methylorubrum extorquens, Methylorubrum extorquens ATCC 14718 / DSM 1338 / JCM 2805 / NCIMB 9133 / AM1]
Cofactors: FMN (contains 0.6 mol of noncovalently bound FMN per mol of enzyme. The beta-subunit contains a putative binding motif for NAD+) [Methylorubrum extorquens]; molybdopterin (the alpha-subunit contains a putative binding motif for the molybdopterin cofactor) [Methylorubrum extorquens]; NAD+ (the beta-subunit contains a putative binding motif for NAD+. No activity with NADP+) [Methylorubrum extorquens]
Metals and ions: Iron (contains 5 mol nonheme iron per mol of enzyme. The beta-subunit contains a putative binding motif for an iron-sulfur cluster. The alpha-subunit contains at least one iron-sulfur cluster) [Methylorubrum extorquens]; Tungsten (contains 1.8 mol tungsten per mol of enzyme) [Methylorubrum extorquens]
Inhibitors (-): azide (0.9 mM, 50% inhibition) [Methylorubrum extorquens]
KM: 0.07 mM for NAD+ (pH 7.0, 30°C) [Methylorubrum extorquens]; 1.67 mM for formate (pH 7.0, 30°C) [Methylorubrum extorquens]
Specific activity: 73 µmol/min/mg [Methylorubrum extorquens]
Subunits: dimer (alpha1beta1, 1 * 107000 + 1 * 61000, SDS-PAGE, MALDI-TOF analysis) [Methylorubrum extorquens]
Molecular weight: 61000 Da (alpha1beta1, 1 * 107000 + 1 * 61000, SDS-PAGE, MALDI-TOF analysis) [Methylorubrum extorquens]; 107000 Da (alpha1beta1, 1 * 107000 + 1 * 61000, SDS-PAGE, MALDI-TOF analysis) [Methylorubrum extorquens]
pH optimum: 8-8.5 (in 120 mM potassium phosphate buffer) [Methylorubrum extorquens]
Names used: FDH1 [Methylorubrum extorquens]; tungsten-containing formate dehydrogenase [Methylorubrum extorquens]

Chistoserdova, L.; Laukel, M.; Portais, J.C.; Vorholt, J.A.; Lidstrom, M.E. Multiple formate dehydrogenase enzymes in the facultative methylotroph Methylobacterium extorquens AM1 are dispensable for growth on methanol (2004), J. Bacteriol., 186, 22-28.
Organisms: Methylorubrum extorquens, Methylorubrum extorquens ATCC 14718 / DSM 1338 / JCM 2805 / NCIMB 9133 / AM1
Protein: fdh2D (Q84FW0), fdh2A (Q84FW1), fdh2B (Q84FW2), fdh2C (Q84FW3), fdh3C (Q84FZ6), fdh3B (Q84FZ7), fdh3A (Q84FZ8), Q8KTI7, Q8KTI8 (fdh2D (Q84FW0): delta-subunit of Fdh2; fdh2A (Q84FW1): alpha-subunit of Fdh2; fdh2B (Q84FW2): beta-subunit of Fdh2; fdh2C (Q84FW3): gamma-subunit of Fdh2; fdh3C (Q84FZ6): gamma-subunit of Fdh3; fdh3B (Q84FZ7): beta-subunit of Fdh3; fdh3A (Q84FZ8): alpha-subunit of Fdh3; Q8KTI7: alpha-subunit of Fdh1; Q8KTI8: beta-subunit of Fdh1) [Methylorubrum extorquens, Methylorubrum extorquens ATCC 14718 / DSM 1338 / JCM 2805 / NCIMB 9133 / AM1]
Natural substrates and products: formate + NAD+ -> CO2 + NADH + H+ (any one of the three formate dehydrogenases Fdh1, Fdh2 or Fdh3 is sufficient to sustain growth on formate. None is required for growth on methanol or methylamine) [Methylorubrum extorquens, Methylorubrum extorquens ATCC 14718 / DSM 1338 / JCM 2805 / NCIMB 9133 / AM1]
Substrates and products: formate + NAD+ -> CO2 + NADH + H+ [Methylorubrum extorquens, Methylorubrum extorquens ATCC 14718 / DSM 1338 / JCM 2805 / NCIMB 9133 / AM1]
Names used: FDH1 [Methylorubrum extorquens]; Fdh2 [Methylorubrum extorquens]; Fdh3 [Methylorubrum extorquens]

Baack, R.D.; Markwell, J.; Herman, P.L.; Osterman, J.C. Kinetic behavior of the Arabidopsis thaliana leaf formate dehydrogenase is thermally sensitive (2003), J. Plant Physiol., 160, 445-450.
Organisms: Arabidopsis thaliana
Substrates and products: formate + NAD+ -> CO2 + NADH + H+
Cofactors: NAD+
KM: 0.0033 mM for formate (pH 7.5, 30°C, heated DE-52-fraction); 0.011 mM for formate (pH 7.5, 30°C, enzyme expressed in tobacco); 0.011 mM for formate (pH 7.5, 30°C, enzyme from Sephadex G-15 desalted fraction); 0.011 mM for formate (pH 7.5, 30°C, mitochondrial enzyme); 0.012 mM for formate (pH 7.5, 30°C, enzyme from DE-52 chromatography); 0.035 mM for NAD+ (pH 7.5, 30°C, heated DE-52-fraction); 0.075 mM for NAD+ (pH 7.5, 30°C, enzyme from DE-52 chromatography); 0.075 mM for NAD+ (pH 7.5, 30°C, enzyme from Sephadex G-15 desalted fraction); 0.076 mM for NAD+ (pH 7.5, 30°C, mitochondrial enzyme); 0.078 mM for NAD+ (pH 7.5, 30°C, enzyme expressed in tobacco)
Specific activity: 0.0013 µmol/min/mg (pH 7.5, 30°C, enzyme from Sephadex G-15 desalted fraction); 0.043 µmol/min/mg (pH 7.5, 30°C, enzyme from DE-52 chromatography); 0.058 µmol/min/mg (pH 7.5, 30°C, mitochondrial enzyme); 0.094 µmol/min/mg (pH 7.5, 30°C, heated DE-52-fraction); 1.256 µmol/min/mg (pH 7.5, 30°C, enzyme expressed in tobacco)
Source tissue: leaf
Purification: partial
Renaturation: heating converts the native enzyme to the molten globule state and cooling results in formation of a nonnative structure with altered kinetic properties

Berrios-Rivera, S.J.; Bennett, G.N.; San, K.Y. Metabolic engineering of Escherichia coli: increase of NADH availability by overexpressing an NAD+-dependent formate dehydrogenase (2002), Metab. Eng., 4, 217-229.
Organisms: [Candida] boidinii
Substrates and products: formate + NAD+ -> CO2 + NADH + H+
Cofactors: NAD+
Cloning: overexpression in Escherichia coli
Application: biotechnology (overexpression of the NAD+-dependent formate dehydrogenase in Escherichia coli doubles maximum yield of NADH from 2 to 4 mol NADH/mol glucose consumed)

Herman, P.L.; Ramberg, H.; Baack, R.D.; Markwell, J.; Osterman, J.C. Formate dehydrogenase in Arabidopsis thaliana: overexpression and subcellular localization in leaves (2002), Plant Sci., 163, 1137-1145.
Organisms: Arabidopsis thaliana
Substrates and products: formate + NAD+ -> CO2 + NADH + H+
Cofactors: NAD+ (no activity with NADP+)
Inhibitors (-): NADPH (competitive)
Ki: 0.24 mM for NADPH
Localisation: chloroplast (of transgenic Arabidopsis and tobacco plants); mitochondrion (of transgenic Arabidopsis and tobacco plants)
Source tissue: leaf (of transgenic Arabidopsis and tobacco plants)
Cloning: production of transgenic Arabidopsis and tobacco plants that overexpress Arabidopsis formate dehydrogenase. The formate dehydrogenase specific activity in the leaf tissue of the transgenic plants increases an average of 4.5-fold for Arabidopsis and 31.5fold for tobacco

Overkamp, K.M.; Kotter, P.; van der Hoek, R.; Schoondermark-Stolk, S.; Luttik, M.A.; van Dijken, J.P.; Pronk, J.T. Functional analysis of structural genes for NAD+-dependent formate dehydrogenase in Saccharomyces cerevisiae (2002), Yeast, 19, 509-520.
Organisms: Saccharomyces cerevisiae
Natural substrates and products: formate + NAD+ -> CO2 + NADH + H+ (role of formate dehydrogenase in detoxification of exogenous formate)
Substrates and products: formate + NAD+ -> CO2 + NADH + H+
Names used: FDH

Shinoda, T.; Arai, K.; Shigematsu-Iida, M.; Ishikura, Y.; Tanaka, S.; Yamada, T.; Kimber, M.S.; Pai, E.F.; Fushinobu, S.; Taguchi, H. Distinct conformation-mediated functions of an active site loop in the catalytic reactions of NAD-dependent D-lactate dehydrogenase and formate dehydrogenase (2005), J. Biol. Chem., 280, 17068-17075.
Organisms: Paracoccus sp.
Reaction and mechanism: formate + NAD+ = CO2 + NADH + H+ (hydride-transfer step is rate-limiting)
Substrates and products: formate + NAD+ -> CO2 + NADH + H+; glyoxylate + NAD+ -> ? + NADH (wild-type, low activity towards glyoxylate)
KM: 2.6 mM for glyoxylate (mutant E141Q, 30°C, pH 7.0); 4.6 mM for glyoxylate (mutant E141N, 30°C, pH 7.0); 5.6 mM for formate (wild-type, 30°C, pH 7.0); 7.5 mM for glyoxylate (wild-type, 30°C, pH 7.0); 25 mM for formate (mutant E141N, 30°C, pH 7.0); 31 mM for formate (mutant E141Q, 30°C, pH 7.0)
kcat: 0.007 s-1 for glyoxylate (wild-type, 30°C, pH 7.0); 0.01 s-1 for formate (mutant E141N, 30°C, pH 7.0); 0.023 s-1 for glyoxylate (mutant E141Q, 30°C, pH 7.0); 0.054 s-1 for formate (mutant E141Q, 30°C, pH 7.0); 0.36 s-1 for glyoxylate (mutant E141N, 30°C, pH 7.0); 6.1 s-1 for formate (wild-type, 30°C, pH 7.0)
Variants: E141N (4.3fold decrease in Km value, 590fold decrease in kcat value for formate, marked enhancement of glyoxylate reducing activity, conversion of enzyme to a 2-hydroxy acid dehydrogenase); E141Q (5.5fold decrease in Km value, 110fold decrease in kcat value for formate)